Reaction catalysed:
- GTP + H2O = GDP + phosphate + H(+)
Rhea reactions: GTP + H2O = GDP + phosphate + H(+) (RHEA:19669)
Cofactors recorded on its proteins: Mg(2+) (28), a monovalent cation (6), Na(+) (2), K(+) (2)
Pathways recorded on its proteins:
- Protein biosynthesis; polypeptide chain elongation (12)

Swiss-Prot proteins (960 in 841 organisms):
- Acaryochloris marina (strain MBIC 11017): tuf (B0CCD0)
- Acetivibrio thermocellus (strain ATCC 27405 / DSM 1237 / JCM 9322 / NBRC 103400 / NCIMB 10682 / NRRL B-4536 / VPI 7372) (Clostridium thermocellum): tuf (A3DJ00)
- Acholeplasma laidlawii (strain PG-8A): tuf (A9NEN4)
- Acidiphilium cryptum (strain JF-5): tuf (A5FZW7)
- Acidothermus cellulolyticus (strain ATCC 43068 / DSM 8971 / 11B): tuf (A0LRL8)
- Acidovorax sp. (strain JS42): tuf1 (A1W2Q5), tuf2 (A1WCN6)
- Acinetobacter baumannii (strain AB307-0294): tuf (B7H1K5)
- Acinetobacter baumannii (strain ATCC 17978 / DSM 105126 / CIP 53.77 / LMG 1025 / NCDC KC755 / 5377): tuf1 (A3M1F6)
- Acinetobacter baylyi (strain ATCC 33305 / BD413 / ADP1): tuf1 (Q6FF97)
- Actinobacillus pleuropneumoniae serotype 3 (strain JL03): tuf1 (B0BQZ3)
- Actinobacillus pleuropneumoniae serotype 5b (strain L20): tuf1 (A3N246)
- Actinobacillus succinogenes (strain ATCC 55618 / DSM 22257 / CCUG 43843 / 130Z): tuf1 (A6VKH7)
- Aeromonas hydrophila subsp. hydrophila (strain ATCC 7966 / DSM 30187 / BCRC 13018 / CCUG 14551 / JCM 1027 / KCTC 2358 / NCIMB 9240 / NCTC 8049): tuf1 (A0KQ95)
- Aeromonas salmonicida (strain A449): tuf1 (A4SHU2)
- Aeropyrum pernix (strain ATCC 700893 / DSM 11879 / JCM 9820 / NBRC 100138 / K1): tuf (Q9YAV0), eif2g (Q9Y9C1)
- Afipia carboxidovorans (strain ATCC 49405 / DSM 1227 / KCTC 32145 / OM5) (Oligotropha carboxidovorans): tuf (B6JET1)
- Agathobacter rectalis (strain ATCC 33656 / DSM 3377 / JCM 17463 / KCTC 5835 / VPI 0990) (Eubacterium rectale): tuf (C4ZB99)
- Agrobacterium fabrum (strain C58 / ATCC 33970) (Agrobacterium tumefaciens (strain C58)): tufA (Q8UE16)
- Agrobacterium tumefaciens: tufA (P75022)
- Akkermansia muciniphila (strain ATCC BAA-835 / DSM 22959 / JCM 33894 / BCRC 81048 / CCUG 64013 / CIP 107961 / Muc): tuf (B2UQY9)
- Albidiferax ferrireducens (strain ATCC BAA-621 / DSM 15236 / T118) (Rhodoferax ferrireducens): tuf1 (Q21SF0), tuf2 (Q21RV6)
- Alcanivorax borkumensis (strain ATCC 700651 / DSM 11573 / NCIMB 13689 / SK2): tuf1 (Q0VSL7)
- Aliarcobacter butzleri (strain RM4018) (Arcobacter butzleri): tuf (A8EW02)
- Alkalilimnicola ehrlichii (strain ATCC BAA-1101 / DSM 17681 / MLHE-1): tuf1 (Q0ABH7)
- Alkaliphilus metalliredigens (strain QYMF): tuf1 (A6TWI4), tuf2 (A6TWJ8)
- Alkaliphilus oremlandii (strain OhILAs) (Clostridium oremlandii (strain OhILAs)): tuf1 (A8MLC4)
- Allostigmatella aurantiaca (Stigmatella aurantiaca): tuf (P42479)
- Alteromonas mediterranea (strain DSM 17117 / CIP 110805 / LMG 28347 / Deep ecotype): tuf (B4RYQ8)
- Amoebophilus asiaticus (strain 5a2): tuf (B3ETZ7)
- Anaeromyxobacter dehalogenans (strain 2CP-C): tuf1 (Q2II78)
- Anaeromyxobacter sp. (strain Fw109-5): tuf1 (A7HBL7)
- Anaplasma marginale (strain St. Maries): tuf1 (Q5PBH1)
- Anaplasma phagocytophilum (strain HZ): tuf1 (Q2GJ61)
- Anoxybacillus flavithermus (strain DSM 21510 / WK1): tuf (B7GJ65)
- Apple proliferation phytoplasma: tuf (Q9ZEU3)
- Aquifex aeolicus (strain VF5): tufA (O66429)
- Aquifex pyrophilus: tuf (O50293)
- Archaeoglobus fulgidus (strain ATCC 49558 / DSM 4304 / JCM 9628 / NBRC 100126 / VC-16): tuf (O29325), eif2g (O29663)
- Aromatoleum aromaticum (strain DSM 19018 / LMG 30748 / EbN1) (Azoarcus sp. (strain EbN1)): tuf1 (Q5P334)
- Arthrobacter sp. (strain FB24): tuf (A0JZ88)
- Aster yellows witches'-broom phytoplasma (strain AYWB): tuf (Q2NJ20)
- Azoarcus olearius: tuf1 (A1KB29)
- Azobacteroides pseudotrichonymphae genomovar. CFP2: tuf (B6YQ04)
- Azorhizobium caulinodans (strain ATCC 43989 / DSM 5975 / JCM 20966 / LMG 6465 / NBRC 14845 / NCIMB 13405 / ORS 571): tuf1 (A8HTW6)
- Bacillus anthracis: tuf (Q81VT2)
- Bacillus anthracis (strain A0248): tuf (C3P9Q3)
- Bacillus anthracis (strain CDC 684 / NRRL 3495): tuf (C3LJ80)
- Bacillus cereus (strain 03BB102): tuf (C1ET37)
- Bacillus cereus (strain AH187): tuf (B7HQU2)
- Bacillus cereus (strain AH820): tuf (B7JKB7)
- Bacillus cereus (strain ATCC 10987 / NRS 248): tuf (Q73F98)
- Bacillus cereus (strain ATCC 14579 / DSM 31 / CCUG 7414 / JCM 2152 / NBRC 15305 / NCIMB 9373 / NCTC 2599 / NRRL B-3711): tuf (Q814C4)
- Bacillus cereus (strain B4264): tuf (B7HJ46)
- Bacillus cereus (strain G9842): tuf (B7IT17)
- Bacillus cereus (strain Q1): tuf (B9IZJ2)
- Bacillus cereus (strain ZK / E33L): tuf (Q63H92)
- Bacillus cytotoxicus (strain DSM 22905 / CIP 110041 / 391-98 / NVH 391-98): tuf (A7GK18)
- Bacillus licheniformis (strain ATCC 14580 / DSM 13 / JCM 2505 / CCUG 7422 / NBRC 12200 / NCIMB 9375 / NCTC 10341 / NRRL NRS-1264 / Gibson 46): tuf (Q65PA9)
- Bacillus mycoides (strain KBAB4) (Bacillus weihenstephanensis): tuf (A9VP75)
- Bacillus pumilus (strain SAFR-032): tuf (A8F982)
- Bacillus subtilis (strain 168): tuf (P33166)
- Bacillus thuringiensis (strain Al Hakam): tuf (A0R8H8)
- Bacillus thuringiensis subsp. konkukian (strain 97-27): tuf (Q6HPR0)
- Bacillus velezensis (strain DSM 23117 / BGSC 10A6 / LMG 26770 / FZB42) (Bacillus amyloliquefaciens subsp. plantarum): tuf (A7Z0N5)
- Bacteroides fragilis (strain ATCC 25285 / DSM 2151 / CCUG 4856 / JCM 11019 / LMG 10263 / NCTC 9343 / Onslow / VPI 2553 / EN-2): tuf (Q5L890)
- Bacteroides fragilis (strain YCH46): tuf (P33165)
- Bacteroides thetaiotaomicron (strain ATCC 29148 / DSM 2079 / JCM 5827 / CCUG 10774 / NCTC 10582 / VPI-5482 / E50): tuf (Q8A463)
- Bartonella bacilliformis (strain ATCC 35685 / KC583 / Herrer 020/F12,63): tuf1 (A1USC1), tuf2 (A1USL2)
- Bartonella henselae (strain ATCC 49882 / DSM 28221 / CCUG 30454 / Houston 1) (Rochalimaea henselae): tuf1 (Q8KHX9)
- Bartonella quintana (strain Toulouse) (Rochalimaea quintana): tuf1 (Q6FZC0), tuf2 (Q6FZL2)
- Bartonella tribocorum (strain DSM 28219 / CCUG 45778 / CIP 105476 / IBS 506): tuf1 (A9ISD9)
- Baumannia cicadellinicola subsp. Homalodisca coagulata: tuf (Q1LSY4)
- Bdellovibrio bacteriovorus (strain ATCC 15356 / DSM 50701 / NCIMB 9529 / HD100): tuf (Q6MJ00)
- Beutenbergia cavernae (strain ATCC BAA-8 / DSM 12333 / CCUG 43141 / JCM 11478 / NBRC 16432 / NCIMB 13614 / HKI 0122): tuf (C5C0J3)
- Bifidobacterium adolescentis (strain ATCC 15703 / DSM 20083 / NCTC 11814 / E194a): tuf (A1A0T1)
- Bifidobacterium animalis subsp. lactis (strain AD011): tuf (B8DTV7)
- Bifidobacterium longum (strain DJO10A): tuf (B3DT29)
- Bifidobacterium longum (strain NCC 2705): tuf (Q8G5B7)
- Bifidobacterium longum subsp. infantis (strain ATCC 15697 / DSM 20088 / JCM 1222 / NCTC 11817 / S12): tuf (B7GU46)
- Bigelowiella natans (Pedinomonas minutissima) (Chlorarachnion sp. (strain CCMP621)): tufA (Q06J54)
- Blochmanniella floridana: tuf (Q7VRP0)
- Blochmanniella pennsylvanica (strain BPEN): tuf (Q492B2)
- Bordetella avium (strain 197N): tuf1 (Q2L2G6)
- Bordetella bronchiseptica (strain ATCC BAA-588 / NCTC 13252 / RB50) (Alcaligenes bronchisepticus): tuf1 (Q79G84)
- Bordetella parapertussis (strain 12822 / ATCC BAA-587 / NCTC 13253): tuf1 (Q79GC6)
- Bordetella pertussis (strain Tohama I / ATCC BAA-589 / NCTC 13251): tuf1 (Q7TT91)
- Borrelia duttonii (strain Ly): tuf (B5RM34)
- Borrelia garinii subsp. bavariensis (strain ATCC BAA-2496 / DSM 23469 / PBi) (Borreliella bavariensis): tuf (Q661E5)
- Borrelia hermsii (strain HS1 / DAH): tuf (B2S0H9)
- Borrelia recurrentis (strain A1): tuf (B5RPI0)
- Borrelia turicatae (strain 91E135): tuf (A1QZR2)
- Borreliella afzelii (strain PKo) (Borrelia afzelii): tuf (Q0SN31)
- Borreliella burgdorferi (strain ATCC 35210 / DSM 4680 / CIP 102532 / B31) (Borrelia burgdorferi): tuf (P50062)
- Borreliella burgdorferi (strain ZS7) (Borrelia burgdorferi): tuf (B7J241)
- Bos taurus (Bovine): TUFM (P49410), GTPBP1 (Q58DC5), EIF2S3 (Q2KHU8)
- Brachyspira hyodysenteriae (Treponema hyodysenteriae): tuf (P52854)
- Brachyspira hyodysenteriae (strain ATCC 49526 / WA1): tuf (C0QVZ4)
- Bradyrhizobium diazoefficiens (strain JCM 10833 / BCRC 13528 / IAM 13628 / NBRC 14792 / USDA 110): tuf (Q89J82)
- Bradyrhizobium sp. (strain BTAi1 / ATCC BAA-1182): tuf (A5ELM9)
- Bradyrhizobium sp. (strain ORS 278): tuf (A4YSJ0)
- Brevibacillus brevis (strain 47 / JCM 6285 / NBRC 100599): tuf (C0ZIH6)
- Brevibacterium linens: tuf (P42471)
- Brucella abortus (strain 2308): tuf1 (Q2YM08)
- Brucella anthropi (strain ATCC 49188 / DSM 6882 / CCUG 24695 / JCM 21032 / LMG 3331 / NBRC 15819 / NCTC 12168 / Alc 37) (Ochrobactrum anthropi): tuf1 (A6X0A2)
- Brucella canis (strain ATCC 23365 / NCTC 10854 / RM-666): tuf1 (A9M5Q2)
- Brucella melitensis biotype 1 (strain ATCC 23456 / CCUG 17765 / NCTC 10094 / 16M): tufA (P64024)
- Brucella ovis (strain ATCC 25840 / 63/290 / NCTC 10512): tuf1 (A5VR08)
- Brucella suis (strain ATCC 23445 / NCTC 10510): tuf1 (B0CH34)
- Brucella suis biovar 1 (strain 1330): tufA (P64025)
- Bryopsis plumosa (Green alga) (Ulva plumosa): tufA (P50374)
- Buchnera aphidicola subsp. Acyrthosiphon pisum (strain 5A): tuf (B8D9U9)
- Buchnera aphidicola subsp. Acyrthosiphon pisum (strain APS) (Acyrthosiphon pisum symbiotic bacterium): tuf (O31297)
- Buchnera aphidicola subsp. Acyrthosiphon pisum (strain Tuc7): tuf (B8D851)
- Buchnera aphidicola subsp. Baizongia pistaciae (strain Bp): tuf (P59506)
- Buchnera aphidicola subsp. Cinara cedri (strain Cc): tuf (Q057A2)
- Buchnera aphidicola subsp. Melaphis rhois: tuf (O31300)
- Buchnera aphidicola subsp. Schizaphis graminum (strain Sg): tuf (O31298)
- Buchnera aphidicola subsp. Schlechtendalia chinensis: tuf (O31301)
- Burkholderia ambifaria (strain ATCC BAA-244 / DSM 16087 / CCUG 44356 / LMG 19182 / AMMD) (Burkholderia cepacia (strain AMMD)): tuf1 (Q0BJ48)
- Burkholderia cenocepacia (strain HI2424): tuf1 (A0K3L0)
- Burkholderia cepacia (Pseudomonas cepacia): tuf (P33167)
- Burkholderia lata (strain ATCC 17760 / DSM 23089 / LMG 22485 / NCIMB 9086 / R18194 / 383): tuf1 (Q39KI2)
- Burkholderia mallei (strain ATCC 23344): tuf1 (Q62GK3)
- Burkholderia mallei (strain NCTC 10229): tuf1 (A2S7F9)
- Burkholderia mallei (strain NCTC 10247): tuf1 (A3MRT8)
- Burkholderia mallei (strain SAVP1): tuf1 (A1V8A5)
- Burkholderia orbicola (strain AU 1054): tuf1 (Q1BRT3)
- Burkholderia pseudomallei (strain 1106a): tuf1 (A3P0B5)
- Burkholderia pseudomallei (strain 1710b): tuf1 (Q3JMP6)
- Burkholderia pseudomallei (strain 668): tuf1 (A3NEI1)
- Burkholderia pseudomallei (strain K96243): tuf1 (Q63PZ6)
- Burkholderia thailandensis (strain ATCC 700388 / DSM 13276 / CCUG 48851 / CIP 106301 / E264): tuf1 (Q2SU25)
- Burkholderia vietnamiensis (strain G4 / LMG 22486) (Burkholderia cepacia (strain R1808)): tuf1 (A4JAM5)
- Caldanaerobacter subterraneus subsp. tengcongensis (strain DSM 15242 / JCM 11007 / NBRC 100824 / MB4) (Thermoanaerobacter tengcongensis): tufA (Q8R7V2), tufB (Q8R7T8)
- Caldicellulosiruptor bescii (strain ATCC BAA-1888 / DSM 6725 / KCTC 15123 / Z-1320) (Anaerocellum thermophilum): tuf (B9MQH1)
- Caldicellulosiruptor saccharolyticus (strain ATCC 43494 / DSM 8903 / Tp8T 6331): tuf (A4XI37)
- Caldivirga maquilingensis (strain ATCC 700844 / DSM 13496 / JCM 10307 / IC-167): tuf (A8MAJ1)
- Campylobacter concisus (strain 13826): tuf (A7ZCN0)
- Campylobacter curvus (strain 525.92): tuf (A7GZK6)
- Campylobacter fetus subsp. fetus (strain 82-40): tuf (A0RQJ3)
- Campylobacter hominis (strain ATCC BAA-381 / DSM 21671 / CCUG 45161 / LMG 19568 / NCTC 13146 / CH001A): tuf (A7I3U7)
- Campylobacter jejuni (strain RM1221): tuf (Q5HVZ7)
- Campylobacter jejuni subsp. doylei (strain ATCC BAA-1458 / RM4099 / 269.97): tuf (A7H4R3)
- Campylobacter jejuni subsp. jejuni serotype O:2 (strain ATCC 700819 / NCTC 11168): tuf (O69303)
- Campylobacter jejuni subsp. jejuni serotype O:23/36 (strain 81-176): tuf (A1VYI6)
- Campylobacter jejuni subsp. jejuni serotype O:6 (strain 81116 / NCTC 11828): tuf (A8FKQ5)
- Campylobacter lari (strain RM2100 / D67 / ATCC BAA-1060): tuf (B9KFF9)
- Canis lupus familiaris (Dog) (Canis familiaris): TUFM (P54835)
- Carboxydothermus hydrogenoformans (strain ATCC BAA-161 / DSM 6008 / Z-2901): tuf1 (Q3A9R3), tuf2 (Q3A9P8)
- Carsonella ruddii (strain PV): tuf (Q05FI3)
- Caulobacter sp. (strain K31): tuf1 (B0SUQ7), tuf2 (B0T2B5)
- Caulobacter vibrioides (strain ATCC 19089 / CIP 103742 / CB 15) (Caulobacter crescentus): tufA (Q99QM0)
- Cellulophaga lytica (Cytophaga lytica): tuf (P42474)
- Cenarchaeum symbiosum (strain A): tuf (A0RUM4)
- Cereibacter sphaeroides (strain ATCC 17023 / DSM 158 / JCM 6121 / CCUG 31486 / LMG 2827 / NBRC 12203 / NCIMB 8253 / ATH 2.4.1.) (Rhodobacter sphaeroides): tuf1 (Q3J5S4)
- Cereibacter sphaeroides (strain ATCC 17025 / ATH 2.4.3) (Rhodobacter sphaeroides): tuf1 (A4WVL0)
- Cereibacter sphaeroides (strain ATCC 17029 / ATH 2.4.9) (Rhodobacter sphaeroides): tuf1 (A3PGI1)
- Chaetosphaeridium globosum (Charophycean green alga) (Herposteiron globosum): tufA (Q8M9W7)
- Chara connivens (Convergent stonewort): tufA (P50371)
- Chara vulgaris (Common stonewort): tufA (Q1ACI3)
- Chelativorans sp. (strain BNC1): tuf1 (Q11HA6)
- Chlamydia abortus (strain DSM 27085 / S26/3) (Chlamydophila abortus): tuf (Q5L5H6)
- Chlamydia caviae (strain ATCC VR-813 / DSM 19441 / 03DC25 / GPIC) (Chlamydophila caviae): tuf (Q822I4)
- Chlamydia felis (strain Fe/C-56) (Chlamydophila felis): tuf (Q255F3)
- Chlamydia muridarum (strain MoPn / Nigg): tuf (Q9PK73)
- Chlamydia pneumoniae (Chlamydophila pneumoniae): tuf (Q9Z9A7)
- Chlamydia trachomatis serovar A (strain ATCC VR-571B / DSM 19440 / HAR-13): tuf (Q3KM40)
- Chlamydia trachomatis serovar D (strain ATCC VR-885 / DSM 19411 / UW-3/Cx): tuf (P0CD71)
- Chlamydia trachomatis serovar L2 (strain ATCC VR-902B / DSM 19102 / 434/Bu): tuf (B0B7N8)
- Chlamydia trachomatis serovar L2b (strain UCH-1/proctitis): tuf (B0BBV3)
- Chlamydomonas reinhardtii (Chlamydomonas smithii): tufA (P17746)
- Chlorella vulgaris (Green alga): tufA (P56292)
- Chlorobaculum parvum (strain DSM 263 / NCIMB 8327) (Chlorobium vibrioforme subsp. thiosulfatophilum): tuf (P42473)
- Chlorobaculum tepidum (strain ATCC 49652 / DSM 12025 / NBRC 103806 / TLS) (Chlorobium tepidum): tuf (Q8KAH0)
- Chlorobium chlorochromatii (strain CaD3): tuf (Q3APH1)
- Chlorobium limicola (strain DSM 245 / NBRC 103803 / 6330): tuf (B3EH93)
- Chlorobium luteolum (strain DSM 273 / BCRC 81028 / 2530) (Pelodictyon luteolum): tuf (Q3B6G3)
- Chlorobium phaeobacteroides (strain BS1): tuf (B3EP63)
- Chlorobium phaeobacteroides (strain DSM 266 / SMG 266 / 2430): tuf (A1BJ36)
- Chlorobium phaeovibrioides (strain DSM 265 / 1930) (Prosthecochloris vibrioformis (strain DSM 265)): tuf (A4SCQ7)
- Chloroflexus aurantiacus: tuf (P42472)
- Chloroflexus aurantiacus (strain ATCC 29366 / DSM 635 / J-10-fl): tuf1 (A9WFP3)
- Chloroherpeton thalassium (strain ATCC 35110 / GB-78): tuf (B3QY22)
- Chlorokybus atmophyticus (Soil alga): tufA (A2CI56)
- Christiangramia forsetii (strain DSM 17595 / CGMCC 1.15422 / KT0803) (Gramella forsetii): tuf (A0M3Z6)
- Chromobacterium violaceum (strain ATCC 12472 / DSM 30191 / JCM 1249 / CCUG 213 / NBRC 12614 / NCIMB 9131 / NCTC 9757 / MK): tuf1 (Q7M7F1)
- Chromohalobacter israelensis (strain ATCC BAA-138 / DSM 3043 / CIP 106854 / NCIMB 13768 / 1H11) (Chromohalobacter salexigens): tuf (Q1R0H7)
- Clavibacter michiganensis subsp. michiganensis (strain NCPPB 382): tuf (A5CUB6)
- Clavibacter sepedonicus (Clavibacter michiganensis subsp. sepedonicus): tuf (B0RB36)
- Clostridioides difficile (strain 630) (Peptoclostridium difficile): tuf1 (Q18CE4)
- Clostridium acetobutylicum (strain ATCC 824 / DSM 792 / JCM 1419 / IAM 19013 / LMG 5710 / NBRC 13948 / NRRL B-527 / VKM B-1787 / 2291 / W): tuf (Q97EH5)
- Clostridium beijerinckii (strain ATCC 51743 / NCIMB 8052) (Clostridium acetobutylicum): tuf1 (A6LPP6)
- Clostridium botulinum (strain ATCC 19397 / Type A): tuf1 (A7FZ71)
- Clostridium botulinum (strain Hall / ATCC 3502 / NCTC 13319 / Type A): tuf1 (A5I7K8)
- Clostridium botulinum (strain Langeland / NCTC 10281 / Type F): tuf1 (A7GJ76)
- Clostridium botulinum (strain Loch Maree / Type A3): tuf1 (B1KSM7)
- Clostridium botulinum (strain Okra / Type B1): tuf1 (B1IGF6)
- Clostridium kluyveri (strain ATCC 8527 / DSM 555 / NBRC 12016 / NCIMB 10680 / K1): tuf1 (A5N4N1)
- Clostridium novyi (strain NT): tuf1 (A0PXT1)
- Clostridium perfringens (strain 13 / Type A): tufA (Q8XFP8)
- Clostridium perfringens (strain ATCC 13124 / DSM 756 / JCM 1290 / NCIMB 6125 / NCTC 8237 / Type A): tuf1 (Q0TMN0)
- Clostridium perfringens (strain SM101 / Type A): tuf1 (Q0SQC8)
- Clostridium tetani (strain Massachusetts / E88): tufA (Q877L9)
- Codium fragile (Dead man's fingers) (Green alga): tufA (P50372)
- Coleochaete orbicularis (Charophycean green alga): tufA (P18905)
- Colwellia psychrerythraea (strain 34H / ATCC BAA-681) (Vibrio psychroerythus): tuf1 (Q47UU9)
- Corynebacterium aurimucosum (strain ATCC 700975 / DSM 44827 / CIP 107346 / CN-1) (Corynebacterium nigricans): tuf (C3PKP2)
- Corynebacterium diphtheriae (strain ATCC 700971 / NCTC 13129 / Biotype gravis): tuf (Q6NJD5)
- Corynebacterium efficiens (strain DSM 44549 / YS-314 / AJ 12310 / JCM 11189 / NBRC 100395): tuf (Q8FS84)
- Corynebacterium glutamicum (strain ATCC 13032 / DSM 20300 / JCM 1318 / BCRC 11384 / CCUG 27702 / LMG 3730 / NBRC 12168 / NCIMB 10025 / NRRL B-2784 / 534): tuf (P42439)
- Corynebacterium glutamicum (strain R): tuf (A4QBH0)
- Corynebacterium jeikeium (strain K411): tuf (Q4JT41)
- Corynebacterium kroppenstedtii (strain DSM 44385 / JCM 11950 / CIP 105744 / CCUG 35717): tuf (C4LL63)
- Corynebacterium urealyticum (strain ATCC 43042 / DSM 7109): tuf (B1VET1)
- Costaria costata (Five-ribbed kelp) (Laminaria costata): tufA (P50376)
- Coxiella burnetii (strain Dugway 5J108-111): tuf1 (A9KD33)
- Coxiella burnetii (strain RSA 331 / Henzerling II): tuf1 (A9NAK7)
- Coxiella burnetii (strain RSA 493 / Nine Mile phase I): tufA (Q83ES6)
- Crocosphaera subtropica (strain ATCC 51142 / BH68) (Cyanothece sp. (strain ATCC 51142)): tuf (B1WQY4)
- Cronobacter sakazakii (strain ATCC BAA-894) (Enterobacter sakazakii): tuf1 (A7MKI5)
- Cryptococcus neoformans (strain H99 / ATCC 208821 / CBS 10515 / FGSC 9487) (Cryptococcus neoformans var. grubii serotype A): CNAG_01018 (J9VR81)
- Cupriavidus metallidurans (strain ATCC 43123 / DSM 2839 / NBRC 102507 / CH34) (Ralstonia metallidurans): tuf1 (Q1LI13)
- Cupriavidus necator (strain ATCC 17699 / DSM 428 / KCTC 22496 / NCIMB 10442 / H16 / Stanier 337) (Ralstonia eutropha): tuf1 (Q0K5Z9)
- Cupriavidus pinatubonensis (strain JMP 134 / LMG 1197) (Cupriavidus necator (strain JMP 134)): tuf1 (Q46WC7)
- Cutibacterium acnes (strain DSM 16379 / KPA171202) (Propionibacterium acnes): tuf (Q6A6L7)
- Cyanidioschyzon merolae (strain NIES-3377 / 10D) (Unicellular red alga): tufA (Q85FT7)
- Cyanidium caldarium (Red alga): tufA (Q9TLV8)
- Cyanophora paradoxa: tufA (P17245)
- Cyanothece sp. (strain PCC 7425 / ATCC 29141): tuf (B8HVR7)
- Cytophaga hutchinsonii (strain ATCC 33406 / DSM 1761 / CIP 103989 / NBRC 15051 / NCIMB 9469 / D465): tuf (Q11Q98)
- Danio rerio (Zebrafish) (Brachydanio rerio): eif2s3 (F1QGW6)
- Dechloromonas aromatica (strain RCB): tuf1 (Q47JA5)
- Dehalococcoides mccartyi (strain ATCC BAA-2100 / JCM 16839 / KCTC 5957 / BAV1): tuf (A5FQQ5)
- Dehalococcoides mccartyi (strain ATCC BAA-2266 / KCTC 15142 / 195) (Dehalococcoides ethenogenes (strain 195)): tuf (Q3Z7S9)
- Dehalococcoides mccartyi (strain CBDB1): tuf (Q3ZXX3)
- Deinococcus geothermalis (strain DSM 11300 / CIP 105573 / AG-3a): tuf1 (Q1IX70)
- Deinococcus radiodurans (strain ATCC 13939 / DSM 20539 / JCM 16871 / CCUG 27074 / LMG 4051 / NBRC 15346 / NCIMB 9279 / VKM B-1422 / R1): tufA (Q9R342)
- Deinonema sp: tuf (P33168)
- Derbesia marina: tufA (P50375)
- Desulfitobacterium hafniense (strain DSM 10664 / DCB-2): tuf (B8G1W4)
- Desulfitobacterium hafniense (strain Y51): tuf (Q250N4)
- Desulforamulus reducens (strain ATCC BAA-1160 / DSM 100696 / MI-1) (Desulfotomaculum reducens): tuf (A4J0Z5)
- Desulforapulum autotrophicum (strain ATCC 43914 / DSM 3382 / VKM B-1955 / HRM2) (Desulfobacterium autotrophicum): tuf (C0Q9Y7)
- Desulfotalea psychrophila (strain LSv54 / DSM 12343): tuf1 (Q6AP86), tuf2 (Q6AP73)
- Desulfovibrio desulfuricans (strain ATCC 27774 / DSM 6949 / MB): tuf (B8J1A0)
- Desulfurococcus mucosus (Desulfurococcus mobilis): tuf (P41203)
- Dichelobacter nodosus (strain VCS1703A): tuf (A5EX84)
- Dictyostelium discoideum (Social amoeba): tufm (Q54HB2), eif2s3 (Q54XD8), eif5b (Q54XP6)
- Dinoroseobacter shibae (strain DSM 16493 / NCIMB 14021 / DFL 12): tuf1 (A8LLG2)
- Drosophila melanogaster (Fruit fly): eIF2gamma (Q24208)
- Ectopseudomonas mendocina (strain ymp) (Pseudomonas mendocina): tuf (A4XZ92)
- Ehrlichia canis (strain Jake): tuf1 (Q3YRK7)
- Ehrlichia chaffeensis (strain ATCC CRL-10679 / Arkansas): tuf1 (Q2GFN6)
- Ehrlichia ruminantium (strain Gardel): tuf1 (Q5FFE6)
- Ehrlichia ruminantium (strain Welgevonden): tuf1 (Q5HAS0)
- Ehrlichia sennetsu (strain ATCC VR-367 / Miyayama) (Neorickettsia sennetsu): tuf (Q2GD83)
- Eimeria tenella (Coccidian parasite): tufA (Q33451)
- Emiliania huxleyi (Coccolithophore) (Pontosphaera huxleyi): tufA (Q4G342)
- Encephalitozoon cuniculi (strain GB-M1) (Microsporidian parasite): ECU01_0700 (O96719)
- Enterobacter sp. (strain 638): tuf1 (A4W5A0)
- Enterococcus faecalis (strain ATCC 700802 / V583): tuf (Q839G8)
- Erythrobacter litoralis (strain HTCC2594): tuf (Q2N9A8)
- Escherichia coli (strain ATCC 8739 / DSM 1576 / NBRC 3972 / NCIMB 8545 / WDCM 00012 / Crooks): tuf1 (B1IPW0), tuf2 (B1IVA7)
- Escherichia coli (strain K12): tufA (P0CE47), tufB (P0CE48)
- Escherichia coli (strain UTI89 / UPEC): tuf1 (Q1R5Y2), tuf2 (Q1R5U4)
- Escherichia coli O139:H28 (strain E24377A / ETEC): tuf1 (A7ZSL4), tuf2 (A7ZUJ2)
- Escherichia coli O157:H7: tufA (P0A6N3)
- Escherichia coli O1:K1 / APEC: tuf1 (A1AGM6), tuf2 (A1AIF3)
- Escherichia coli O6:H1 (strain CFT073 / ATCC 700928 / UPEC): tufA (P0A6N2)
- Escherichia coli O6:K15:H31 (strain 536 / UPEC): tuf1 (Q0TCC0), tuf2 (Q0TA85)
- Escherichia coli O9:H4 (strain HS): tuf1 (A8A5E6), tuf2 (A8A779)
- Euglena gracilis: tufA (P02991)
- Euglena longa (Euglenophycean alga) (Astasia longa): tufA (P14634)
- Exiguobacterium artemiae (strain DSM 17290 / CCUG 55495 / CIP 109462 / JCM 13490 / 255-15) (Exiguobacterium sibiricum): tuf (B1YGU8)
- Exiguobacterium sp. (strain ATCC BAA-1283 / AT1b): tuf (C4KZP9)
- Fervidobacterium islandicum: tuf (O50340)
- Fervidobacterium nodosum (strain ATCC 35602 / DSM 5306 / Rt17-B1): tuf (A7HM54)
- Fibrobacter succinogenes (strain ATCC 19169 / S85): tuf1 (P42475)
- Flavobacterium johnsoniae (strain ATCC 17061 / DSM 2064 / JCM 8514 / BCRC 14874 / CCUG 350202 / NBRC 14942 / NCIMB 11054 / UW101) (Cytophaga johnsonae): tuf (A5FIJ9)
- Flavobacterium psychrophilum (strain ATCC 49511 / DSM 21280 / CIP 103535 / JIP02/86): tuf (A6GYU7)
- Flexistipes sinusarabici: tuf (P26184)
- Francisella philomiragia subsp. philomiragia (strain ATCC 25017 / CCUG 19701 / FSC 153 / O#319-036): tuf (B0TX03)
- Francisella tularensis subsp. holarctica (strain FTNF002-00 / FTA): tuf (A7NEC7)
- Francisella tularensis subsp. holarctica (strain LVS): tuf (Q2A1M0)
- Francisella tularensis subsp. holarctica (strain OSU18): tuf (Q0BKB8)
- Francisella tularensis subsp. mediasiatica (strain FSC147): tuf (B2SFC9)
- Francisella tularensis subsp. novicida (strain ATCC 15482 / CCUG 33449 / U112): tuf (A0Q874)
- Francisella tularensis subsp. tularensis (strain FSC 198): tuf (Q14JU2)
- Francisella tularensis subsp. tularensis (strain SCHU S4 / Schu 4): tuf (Q5NID9)
- Francisella tularensis subsp. tularensis (strain WY96-3418): tuf (A4IW92)
- Frankia alni (strain DSM 45986 / CECT 9034 / ACN14a): tuf (Q0RRS3)
- Frankia casuarinae (strain DSM 45818 / CECT 9043 / HFP020203 / CcI3): tuf (Q2JFH8)
- Fusobacterium nucleatum subsp. nucleatum (strain ATCC 25586 / DSM 15643 / BCRC 10681 / CIP 101130 / JCM 8532 / KCTC 2640 / LMG 13131 / VPI 4355): tuf (Q8R603)
- Gallus gallus (Chicken): TUFM (P84172), EIF2S3 (Q5ZMS3)
- Gemmatimonas aurantiaca (strain DSM 14586 / JCM 11422 / NBRC 100505 / T-27): tuf (C1A6Q3)
- Geobacillus kaustophilus (strain HTA426): tuf (Q5L3Z9)
- Geobacillus sp. (strain WCH70): tuf (C5D3R5)
- Geobacillus stearothermophilus (Bacillus stearothermophilus): tuf (O50306)
- Geobacillus thermodenitrificans (strain NG80-2): tuf (A4IJI7)
- Geobacter metallireducens (strain ATCC 53774 / DSM 7210 / GS-15): tuf1 (Q39Y08)
- Geobacter sulfurreducens (strain ATCC 51573 / DSM 12127 / PCA): tuf1 (Q748X8)
- Geotalea uraniireducens (strain Rf4) (Geobacter uraniireducens): tuf1 (A5GAW4)
- Gloeobacter violaceus (strain ATCC 29082 / PCC 7421): tufA (P50064)
- Gloeothece citriformis (strain PCC 7424) (Cyanothece sp. (strain PCC 7424)): tuf (B7K834)
- Gloeothece membranacea (strain PCC 6501 / SAG 26.84): tufA (P50063)
- Gluconacetobacter diazotrophicus (strain ATCC 49037 / DSM 5601 / CCUG 37298 / CIP 103539 / LMG 7603 / PAl5): tuf (A9H3R7)
- Gluconobacter oxydans (strain 621H) (Gluconobacter suboxydans): tuf (Q5FTY1)
- Gonium pectorale (Green alga): tufA (P50378)
- Gracilaria tenuistipitata var. liui (Red alga): tufA (Q6B8Y0)
- Gracilariopsis lemaneiformis (Red alga) (Gracilaria lemaneiformis): tufA (P50377)
- Granulibacter bethesdensis (strain ATCC BAA-1260 / CGDNIH1): tuf (Q0BUQ2)
- Guillardia theta (Cryptophyte) (Cryptomonas phi): tufA (P19457)
- Gymnochlora stellata (Unicellular marine alga): tufA (O63930)
- Haemophilus ducreyi (strain 35000HP / ATCC 700724): tufA (Q7TTF9)
- Haemophilus influenzae (strain 86-028NP): tuf1 (Q4QMW6), tuf2 (Q4QMT5)
- Haemophilus influenzae (strain ATCC 51907 / DSM 11121 / KW20 / Rd): tufA (P43926)
- Haemophilus influenzae (strain PittEE): tuf1 (A5U9R1)
- Haemophilus influenzae (strain PittGG): tuf (A5UHC1)
- Hahella chejuensis (strain KCTC 2396): tuf1 (Q2S8Z8)
- Halalkalibacterium halodurans (strain ATCC BAA-125 / DSM 18197 / FERM 7344 / JCM 9153 / C-125) (Bacillus halodurans): tuf (Q9Z9L6)
- Haloarcula marismortui (strain ATCC 43049 / DSM 3752 / JCM 8966 / VKM B-1809) (Halobacterium marismortui): tuf (P16018), eif2g (Q5UYS2)
- Halobacterium salinarum (strain ATCC 29341 / DSM 671 / R1): tuf (B0R8C3), eif2g (B0R6Y7)
- Halobacterium salinarum (strain ATCC 700922 / JCM 11081 / NRC-1) (Halobacterium halobium): tuf (Q9HM89), eif2g (Q9HNK9)
- Haloquadratum walsbyi (strain DSM 16790 / HBSQ001): tuf (Q18EY5), eif2g (Q18KI6)
- Halorhodospira halophila (strain DSM 244 / SL1) (Ectothiorhodospira halophila (strain DSM 244 / SL1)): tuf1 (A1WVC4), tuf2 (A1WVD6)
- Halorubrum lacusprofundi (strain ATCC 49239 / DSM 5036 / JCM 8891 / ACAM 34): eif2g (B9LSM6)
- Hamiltonella defensa subsp. Acyrthosiphon pisum (strain 5AT): tuf (C4K4F8)
- Helicobacter acinonychis (strain Sheeba): tuf (Q17VM8)
- Helicobacter hepaticus (strain ATCC 51449 / 3B1): tuf (Q7VJ74)
- Helicobacter pylori (strain ATCC 700392 / 26695) (Campylobacter pylori): tuf (P56003)
- Helicobacter pylori (strain DSM 105292 / G27): tuf (B5Z8K3)
- Helicobacter pylori (strain J99 / ATCC 700824) (Campylobacter pylori J99): tuf (Q9ZK19)
- Helicobacter pylori (strain P12): tuf (B6JN44)
- Helicobacter pylori (strain Shi470): tuf (B2UUW8)
- Helicosporidium sp. subsp. Simulium jonesii (Green alga): tufA (Q2EEV7)
- Heliobacterium modesticaldum (strain ATCC 51547 / Ice1): tuf (B0TC54)
- Herminiimonas arsenicoxydans: tuf1 (A4G9U0)
- Herpetosiphon aurantiacus (Herpetosiphon giganteus): tuf (P42477)
- Histophilus somni (strain 129Pt) (Haemophilus somnus): tuf1 (Q0I1U9)
- Histophilus somni (strain 2336) (Haemophilus somnus): tuf (B0UV21)
- Homo sapiens (Human): TUFM (P49411), GTPBP1 (O00178), EIF2S3B (Q2VIR3), EIF2S3 (P41091), EIF5B (O60841)
- Hydrogenovibrio crunogenus (strain DSM 25203 / XCL-2) (Thiomicrospira crunogena): tuf1 (Q31IY4)
- Hymenobacter ocellatus (Parahymenobacter ocellatus): tuf (P42480)
- Hyperthermus butylicus (strain DSM 5456 / JCM 9403 / PLM1-5): tuf (A2BN41)
- Hyphomonas neptunium (strain ATCC 15444): tuf1 (Q0C1F4), tuf2 (Q0BYB2)
- Idiomarina loihiensis (strain ATCC BAA-735 / DSM 15497 / L2-TR): tuf1 (Q5QWA3)
- Ignicoccus hospitalis (strain KIN4/I / DSM 18386 / JCM 14125): tuf (A8ABM5)
- Jannaschia sp. (strain CCS1): tuf1 (Q28UW7)
- Janthinobacterium sp. (strain Marseille) (Minibacterium massiliensis): tuf1 (A6T3K6)
- Karelsulcia muelleri (strain GWSS) (Sulcia muelleri): tuf (A8Z5T8)
- Kineococcus radiotolerans (strain ATCC BAA-149 / DSM 14245 / SRS30216): tuf (A6W5T5)
- Kitasatospora aureofaciens (Streptomyces aureofaciens): tuf1 (O33594)
- Klebsiella pneumoniae subsp. pneumoniae (strain ATCC 700721 / MGH 78578): tufA (A6TEX7)
- Kocuria rhizophila (strain ATCC 9341 / DSM 348 / NBRC 103217 / DC2201): tuf (B2GIL2)
- Koribacter versatilis (strain Ellin345): tuf1 (Q1IHG6)
- Kosmotoga olearia (strain ATCC BAA-1733 / DSM 21960 / TBF 19.5.1): tuf (C5CGR6)
- Lachnoclostridium phytofermentans (strain ATCC 700394 / DSM 18823 / ISDg) (Clostridium phytofermentans): tuf (A9KRZ4)
- Lachnospira eligens (strain ATCC 27750 / DSM 3376 / VPI C15-48 / C15-B4) (Eubacterium eligens): tuf (C4Z2R9)
- Lacticaseibacillus casei (strain BL23) (Lactobacillus casei): tuf (B3WE38)
- Lacticaseibacillus paracasei (strain ATCC 334 / BCRC 17002 / CCUG 31169 / CIP 107868 / KCTC 3260 / NRRL B-441) (Lactobacillus paracasei): tuf (Q039K9)
- Lactiplantibacillus plantarum (strain ATCC BAA-793 / NCIMB 8826 / WCFS1) (Lactobacillus plantarum): tuf (Q88VE0)
- Lactobacillus acidophilus (strain ATCC 700396 / NCK56 / N2 / NCFM): tuf (Q5FKR8)
- Lactobacillus delbrueckii subsp. bulgaricus (strain ATCC 11842 / DSM 20081 / BCRC 10696 / JCM 1002 / NBRC 13953 / NCIMB 11778 / NCTC 12712 / WDCM 00102 / Lb 14): tuf (Q1GAQ0)
- Lactobacillus delbrueckii subsp. bulgaricus (strain ATCC BAA-365 / Lb-18): tuf (Q04B37)
- Lactobacillus gasseri (strain ATCC 33323 / DSM 20243 / BCRC 14619 / CIP 102991 / JCM 1131 / KCTC 3163 / NCIMB 11718 / NCTC 13722 / AM63): tuf (Q042T5)
- Lactobacillus helveticus (strain DPC 4571): tuf (A8YUS2)
- Lactobacillus johnsonii (strain CNCM I-12250 / La1 / NCC 533): tuf (Q74JU6)
- Lactococcus lactis subsp. cremoris (strain MG1363): tuf (A2RMT1)
- Lactococcus lactis subsp. cremoris (strain SK11): tuf (Q02WY9)
- Lactococcus lactis subsp. lactis (strain IL1403) (Streptococcus lactis): tuf (Q9CEI0)
- Latilactobacillus sakei subsp. sakei (strain 23K) (Lactobacillus sakei subsp. sakei): tuf (Q38WR7)
- Lawsonia intracellularis (strain PHE/MN1-00): tuf (Q1MPT8)
- Legionella pneumophila (strain Corby): tuf1 (A5IHR6)
- Legionella pneumophila (strain Lens): tuf1 (Q5WZL4)
- Legionella pneumophila (strain Paris): tuf1 (Q5X873)
- Legionella pneumophila subsp. pneumophila (strain Philadelphia 1 / ATCC 33152 / DSM 7513): tuf1 (Q5ZYP5)
- Leifsonia xyli subsp. xyli (strain CTCB07): tuf (Q6ACZ0)
- Leptolyngbya boryana (Plectonema boryanum): tufA (P50066)
- Leptolyngbya ectocarpi (Phormidium ectocarpi): tufA (P50065)
- Leptospira biflexa serovar Patoc (strain Patoc 1 / ATCC 23582 / Paris): tuf (B0SSH9)
- Leptospira biflexa serovar Patoc (strain Patoc 1 / Ames): tuf (B0SAF6)
- Leptospira borgpetersenii serovar Hardjo-bovis (strain JB197): tuf (Q04PT6)
- Leptospira borgpetersenii serovar Hardjo-bovis (strain L550): tuf1 (Q055E6)
- Leptospira interrogans serogroup Icterohaemorrhagiae serovar Lai (strain 56601): tuf (Q9XD38)
- Leptospira interrogans serogroup Icterohaemorrhagiae serovar copenhageni (strain Fiocruz L1-130): tuf (Q72NF9)
- Leuconostoc citreum (strain KM20): tuf (B1MY04)
- Leuconostoc mesenteroides subsp. mesenteroides (strain ATCC 8293 / DSM 20343 / BCRC 11652 / CCM 1803 / JCM 6124 / NCDO 523 / NBRC 100496 / NCIMB 8023 / NCTC 12954 / NRRL B-1118 / 37Y): tuf (Q03YI2)
- Levilactobacillus brevis (strain ATCC 367 / BCRC 12310 / CIP 105137 / JCM 1170 / LMG 11437 / NCIMB 947 / NCTC 947) (Lactobacillus brevis): tuf (Q03QN5)
- Ligilactobacillus salivarius (strain UCC118) (Lactobacillus salivarius): tuf (Q1WU83)
- Limnospira platensis (Arthrospira platensis): tuf (P13552)
- Limosilactobacillus fermentum (strain NBRC 3956 / LMG 18251) (Lactobacillus fermentum): tuf (B2GBC2)
- Limosilactobacillus reuteri (strain DSM 20016) (Lactobacillus reuteri): tuf (A5VJ92)
- Limosilactobacillus reuteri subsp. reuteri (strain JCM 1112) (Lactobacillus reuteri): tuf (B2G6R2)
- Listeria innocua serovar 6a (strain ATCC BAA-680 / CLIP 11262): tuf (Q927I6)
- Listeria monocytogenes serotype 4a (strain HCC23): tuf (B8DAY7)
- Listeria monocytogenes serotype 4b (strain CLIP80459): tuf (C1KZK6)
- Listeria monocytogenes serotype 4b (strain F2365): tuf (Q71WB9)
- Listeria monocytogenes serovar 1/2a (strain ATCC BAA-679 / EGD-e): tuf (Q8Y422)
- Listeria welshimeri serovar 6b (strain ATCC 35897 / DSM 20650 / CCUG 15529 / CIP 8149 / NCTC 11857 / SLCC 5334 / V8): tuf (A0ALY8)
- Lysinibacillus sphaericus (strain C3-41): tuf (B1HMZ0)
- Macrococcoides caseolyticum (strain JCSC5402) (Macrococcus caseolyticus): tuf (B9E8Q0)
- Magnetococcus marinus (strain ATCC BAA-1437 / JCM 17883 / MC-1): tuf1 (A0L5V8)
- Malacoplasma penetrans (strain HF-2) (Mycoplasma penetrans): tuf (Q8EX18)
- Mannheimia succiniciproducens (strain KCTC 0769BP / MBEL55E): tuf1 (Q65QG6)
- Mantoniella squamata (Unicellular alga): tufA (P50379)
- Maricaulis maris (strain MCS10) (Caulobacter maris): tuf1 (Q0ANN1)
- Maridesulfovibrio salexigens (strain ATCC 14822 / DSM 2638 / NCIMB 8403 / VKM B-1763) (Desulfovibrio salexigens): tuf (C6C171)
- Marinobacter nauticus (strain ATCC 700491 / DSM 11845 / VT8) (Marinobacter aquaeolei): tuf (A1TYJ5)
- Marinomonas sp. (strain MWYL1): tuf (A6W394)
- Mesocricetus auratus (Golden hamster): TUFM (P86251)
- Mesomycoplasma hyopneumoniae (strain 232) (Mycoplasma hyopneumoniae): tuf (Q600B6)
- Mesomycoplasma hyopneumoniae (strain 7448) (Mycoplasma hyopneumoniae): tuf (Q4A7K0)
- Mesomycoplasma hyopneumoniae (strain J / ATCC 25934 / NCTC 10110) (Mycoplasma hyopneumoniae): tuf (Q4A9G1)
- Mesoplasma florum (strain ATCC 33453 / NBRC 100688 / NCTC 11704 / L1) (Acholeplasma florum): tuf (Q6F0J5)
- Mesorhizobium japonicum (strain LMG 29417 / CECT 9101 / MAFF 303099) (Mesorhizobium loti (strain MAFF 303099)): tufA (Q981F7)

This is EC 3.6.5.3, protein-synthesizing GTPase.
Other names: elongation factor (EF); initiation factor (IF); peptide-release factor (RF); peptide-release or termination factor
Class: Hydrolases (EC 3.-.-.-) > Acting on acid anhydrides (EC 3.6.-.-) > Acting on GTP; involved in cellular and subcellular movement (EC 3.6.5.-)
Comments:
- This enzyme comprises a family of proteins involved in prokaryotic as well as eukaryotic protein synthesis.
- In the initiation factor complex, it is IF-2b (98 kDa) that binds GTP and subsequently hydrolyzes it in prokaryotes.
- In eukaryotes, it is eIF-2 (150 kDa) that binds GTP.
- In the elongation phase, the GTP-hydrolyzing proteins are the EF-Tu polypeptide of the prokaryotic transfer factor (43 kDa), the eukaryotic elongation factor EF-1alpha (53 kDa), the prokaryotic EF-G (77 kDa), the eukaryotic EF-2 (70-110 kDa) and the signal recognition particle that play a role in endoplasmic reticulum protein synthesis (325 kDa).
- EF-Tu and EF-1alpha catalyze binding of aminoacyl-tRNA to the ribosomal A-site, while EF-G and EF-2 catalyze the translocation of peptidyl-tRNA from the A-site to the P-site.
- GTPase activity is also involved in polypeptide release from the ribosome with the aid of the pRFs and eRFs.
- Formerly EC 3.6.1.48. (part 1 of 2)
